One subsystem of iSynCJ816, a genome-scale metabolic model of Synechocystis sp. PCC 6803: 2 reactions and 2 genes.
The model file names no subsystems; reactions are grouped by the subsystem or pathway that their identifiers have in BiGG, VMH, KEGG or MetaCyc, so a group may be only a fragment of its pathway.

reaction | equation | compartment | EC | gene rule | PMID
Precorrin 3A + Oxygen <=> Precorrin 3B (NAD) | 2 H+ + NADH + O2 + Precorrin 3 A -> H2O + NAD+ + Precorrin 3B | cytosol | - | - | -
Cobaltochelatase | ATP C10H12N5O13P3 + Co2+ + H2O + Hydrogenobyrinate a,c diamide -> ADP C10H12N5O10P2 + Cob(II)yrinate a,c diamide + 2 H+ + Phosphate | cytosol | 6.6.1.2 | SGL_RS10270 or cobN [SGL_RS06070] | -

Subsystem: Cofactor and Prosthetic Group Biosynthesis, Porphyrin and Chlorophyll Metabolism